19 reactions in ModelSEED biochemistry, ordered through shared intermediates.

1. NAD + CoA + Acetaldehyde <=> NADH + Acetyl-CoA + H+
  acetaldehyde:NAD+ oxidoreductase (CoA-acetylating), rxn00171; EC 1.2.1.10; dG'0 -4.9 +/- 0.6 kcal/mol (openTECR)
2. Pyruvate + Acetaldehyde <=> 4-Hydroxy-2-oxovalerate
  4-hydroxy-2-oxopentanoate pyruvate-lyase (acetaldehyde-forming), rxn00540; EC 4.1.3.39; dG'0 -2.4 +/- 0.5 kcal/mol (eQuilibrator)
3. 4-Hydroxy-2-oxovalerate <=> H2O + (2Z)-2-hydroxypenta-2,4-dienoate
  unnamed reaction, rxn46208; dG'0 5.1 +/- 0.5 kcal/mol (eQuilibrator)
4. NADH + O2 + H+ + Toluol => H2O + NAD + Phenylcarbinol
  TOLUENE-SIDE-CHAIN-MONOOXYGENASE-RXN.c, rxn01852; EC 1.14.13.-, 1.14.15.-
5. NAD + Phenylcarbinol <=> NADH + H+ + Benzaldehyde
  Aromatic alcohol:NAD+ oxidoreductase, rxn01293; EC 1.1.1.90; dG'0 2.4 +/- 1.1 kcal/mol (openTECR)
6. H2O + NAD + Benzaldehyde => NADH + 2 H+ + Benzoate
  Benzaldehyde:NAD+ oxidoreductase, rxn01032; EC 1.2.1.28, 1.2.1.29; dG'0 -8.2 +/- 0.4 kcal/mol (eQuilibrator)
7. NADH + O2 + H+ + Benzoate => NAD + cis-1,2-dihydroxybenzoate
  R05621, rxn03897; EC 1.14.12.10
8. NAD + cis-1,2-dihydroxybenzoate => NADH + CO2 + Catechol
  (1R,6S)-1,6-dihydroxycyclohexa-2,4-diene-1-carboxylate:NAD+ oxidoreductase (decarboxylating), rxn00584; EC 1.3.1.25
9. O2 + Catechol => H+ + 2-Hydroxymuconic semialdehyde
  Catechol:oxygen 2,3-oxidoreductase (decyclizing), rxn00587; EC 1.13.11.2
10. H2O + NAD + 2-Hydroxymuconic semialdehyde => NADH + 2 H+ + 2-Hydroxymuconate
  2-Hydroxymuconate semialdehyde:NAD+ 6-oxidoreductase, rxn01993; EC 1.2.1.32, 1.2.1.85; dG'0 -8.9 +/- 0.4 kcal/mol (eQuilibrator)
11. (2Z)-5-oxohex-2-enedioate <=> 2-Hydroxymuconate
  4-oxalocrotonate tautomerase, rxn24985; EC 5.3.2.-; dG'0 3.9 +/- 0.2 kcal/mol (eQuilibrator)
12. H+ + (2Z)-5-oxohex-2-enedioate => CO2 + 2-keto-4-pentenoate
  4-oxalocrotonate carboxy-lyase, rxn18926; EC 4.1.1.77
13. H2O + 2-keto-4-pentenoate <=> 4-Hydroxy-2-oxovalerate
  2-keto-4-pentenoate (vinylpyruvate)hydratase, rxn17400; EC 4.2.1.80; dG'0 -0.6 +/- 0.4 kcal/mol (eQuilibrator)
14. O2 + 2 H+ + Toluol + 2 Reduced-ferredoxins <=> H2O + Phenylcarbinol + 2 Oxidized-ferredoxins
  unnamed reaction, rxn42662
15. H2O + 2-Hydroxymuconic semialdehyde => Formate + H+ + 2-keto-4-pentenoate
  HOD hydrolase, rxn18913; EC 3.7.1.9; dG'0 -14.0 +/- 0.5 kcal/mol (eQuilibrator)
16. (2Z,4E)-2-hydroxyhexa-2,4-dienedioate <=> (3E)-2-oxohex-3-enedioate
  RXN-13120.c, rxn23401; dG'0 -3.9 +/- 0.2 kcal/mol (eQuilibrator)
17. H+ + (3E)-2-oxohex-3-enedioate => CO2 + (2Z)-2-hydroxypenta-2,4-dienoate
  unnamed reaction, rxn48231
18. H2O + NAD + 2-Hydroxymuconic semialdehyde => NADH + 2 H+ + (2Z,4E)-2-hydroxyhexa-2,4-dienedioate
  unnamed reaction, rxn40789; EC 1.2.1.85; dG'0 -8.9 +/- 0.4 kcal/mol (eQuilibrator)
19. H2O + 2-Hydroxymuconic semialdehyde => Formate + H+ + (2Z)-2-hydroxypenta-2,4-dienoate
  unnamed reaction, rxn41021; EC 3.7.1.9; dG'0 -9.5 +/- 0.5 kcal/mol (eQuilibrator)

These steps belong to the MetaCyc pathway toluene degradation IV (aerobic) (via catechol).
Classes: Toluene Degradation; Aromatic Compound Degradation; Degradation/Utilization/Assimilation
Contained in: superpathway of aerobic toluene degradation
Contains: 2-hydroxypenta-2,4-dienoate degradation; benzoate degradation I (aerobic); catechol degradation I (meta-cleavage pathway); catechol degradation II (meta-cleavage pathway); catechol degradation to 2-hydroxypentadienoate I; catechol degradation to 2-hydroxypentadienoate II; meta cleavage pathway of aromatic compounds; toluene degradation to benzoate